(R)-N(6)-lipoyl-L-lysyl-[protein] (cpd42008) in ModelSEED biochemistry

Formed in:
- NAD + (R)-N(6)-dihydrolipoyl-L-lysyl-[protein] <=> NADH + H+ + (R)-N(6)-lipoyl-L-lysyl-[protein] (rxn48948)
Consumed in:
- H2O + NAD + (R)-N(6)-lipoyl-L-lysyl-[protein] <=> Nicotinamide + 2''-O-lipoyl-ADP-D-ribose + L-lysyl-[protein] (rxn55505)